Ligand: compound 1 [PMID: 36902093]
Type: synthetic organic

Targets:
1. CoV 3C-like (main) protease (binding; pKi 5.6; sars-cov-2; PMID 36902093)
2. CoV Papain-like protease (binding; pKi 6.0; sars-cov-2; PMID 36902093)